Organism: Mycobacterium leprae (strain TN)

Sub-pathway: iminoaspartate from L-aspartate (oxidase route)
Step 1 of 1: L-aspartate oxidase, gene nadB (ML1226), UniProt Q49617, EC 1.4.3.16
  L-aspartate + O2 => iminosuccinate + H2O2 [RHEA:25876]
  Cofactors: FAD
  Location: Cytoplasm
  Function: Catalyzes the oxidation of L-aspartate to iminoaspartate, the first step in the de novo biosynthesis of NAD(+).
  Evidence for the pathway: by similarity

Sub-pathway: quinolinate from iminoaspartate
Step 1 of 1: Quinolinate synthase, gene nadA (ML1225), UniProt Q49622, EC 2.5.1.72
  iminosuccinate + dihydroxyacetone phosphate => quinolinate + phosphate + 2 H2O + H(+) [RHEA:25888]
  Cofactors: [4Fe-4S] cluster
  Location: Cytoplasm
  Function: Catalyzes the condensation of iminoaspartate with dihydroxyacetone phosphate to form quinolinate.
  Evidence for the pathway: by sequence model

Sub-pathway: nicotinate D-ribonucleotide from quinolinate
Step 1 of 1: Nicotinate-nucleotide pyrophosphorylase [carboxylating], gene nadC (ML1227), UniProt P46714, EC 2.4.2.19
  nicotinate beta-D-ribonucleotide + CO2 + diphosphate = quinolinate + 5-phospho-alpha-D-ribose 1-diphosphate + 2 H(+) [RHEA:12733]
  Function: Involved in the catabolism of quinolinic acid (QA).

Sub-pathway: deamido-NAD(+) from nicotinate D-ribonucleotide
Step 1 of 1: Probable nicotinate-nucleotide adenylyltransferase, gene nadD (ML1454), UniProt Q9CBZ8, EC 2.7.7.18
  nicotinate beta-D-ribonucleotide + ATP + H(+) = deamido-NAD(+) + diphosphate [RHEA:22860]
  Function: Catalyzes the reversible adenylation of nicotinate mononucleotide (NaMN) to nicotinic acid adenine dinucleotide (NaAD).

Sub-pathway: NAD(+) from deamido-NAD(+) (L-Gln route)
Step 1 of 1: Glutamine-dependent NAD(+) synthetase, gene nadE (ML1463), UniProt Q9CBZ6, EC 6.3.5.1
  deamido-NAD(+) + L-glutamine + ATP + H2O = L-glutamate + AMP + diphosphate + NAD(+) + H(+) [RHEA:24384]
  Evidence for the pathway: by sequence model

Pathway: NAD(+) biosynthesis (cofactor biosynthesis) in Mycobacterium leprae (strain TN).
